IL-1β

Ligands:
- Approved drug: canakinumab (antibody, binding, selective; pKd 10.5; human)
- Approved drug: firsekibart (antibody, binding; pKd 8.8; human)
- Approved drug: rilonacept (fusion protein, binding, selective; human; PMID 18668535, 19649332)
- gevokizumab (antibody, binding, selective; pKd 12.5; human; PMID 24194526)
- lutikizumab (antibody, binding, selective; pKd 10.7; human; PMID 25764208)
- lutikizumab (antibody, binding, selective; pEC50 11.1; human; PMID 25764208)
- lutikizumab (antibody, binding; pKd 10.8; monkey; PMID 25764208)